Curated chemical-gene interactions, Comparative Toxicogenomics Database (part 1 of 2)
Organism: Homo sapiens

Interactions in context:
- the compound analog inhibits the reaction [parthenin analog results in decreased phosphorylation of AKT1 protein] (PMID 25196075)
- the compound inhibits the reaction [Arsenic Trioxide results in decreased expression of AKT1 protein] (PMID 18566239)
- the compound inhibits the reaction [Isoflurane affects the expression of APP protein alternative form] (PMID 17287498)
- the compound inhibits the reaction [Sevoflurane affects the cleavage of APP protein] (PMID 19433662)
- the compound inhibits the reaction [Sevoflurane results in increased expression of APP protein modified form] (PMID 19433662)
- the compound analog inhibits the reaction [Arsenic Trioxide results in increased cleavage of BAX protein] (PMID 15131059)
- the compound inhibits the reaction [Fingolimod Hydrochloride results in increased cleavage of BECN1 protein] (PMID 25939952)
- the compound analog inhibits the reaction [Cadmium results in increased cleavage of BID protein] (PMID 10970901)
- the compound analog inhibits the reaction [Lithocholic Acid results in increased cleavage of and results in increased activity of BID protein] (PMID 19054763)
- the compound analog inhibits the reaction [Lithocholic Acid results in increased cleavage of and results in increased activity of CASP2 protein] (PMID 19054763)
- the compound analog inhibits the reaction [acetylbritannilatone analog results in increased activity of CASP3 protein] (PMID 27262408)
- the compound analog inhibits the reaction [Acrolein results in increased cleavage of CASP3 protein] (PMID 29964147)
- the compound analog inhibits the reaction [Arsenic Trioxide results in increased cleavage of CASP3 protein] (PMID 15131059)
- the compound analog inhibits the reaction [Biological Products results in increased expression of and results in increased cleavage of CASP3 protein] (PMID 30465897)
- the compound analog inhibits the reaction [[Cisplatin co-treated with chrysin] results in increased cleavage of CASP3 protein] (PMID 25770930)
- the compound analog inhibits the reaction [cryptotanshinone results in increased cleavage of CASP3 protein] (PMID 28600121)
- the compound analog inhibits the reaction [[Cycloheximide co-treated with TNFSF10 protein] results in increased cleavage of and results in increased activity of CASP3 protein] (PMID 18222423)
- the compound analog inhibits the reaction [[Fluorouracil co-treated with olaparib] results in increased cleavage of CASP3 protein] (PMID 26544897)
- the compound analog inhibits the reaction [[gambogic acid co-treated with Bortezomib] results in increased activity of CASP3 protein] (PMID 24291039)
- the compound analog inhibits the reaction [Lithocholic Acid results in increased cleavage of and results in increased activity of CASP3 protein] (PMID 19054763)
- the compound analog inhibits the reaction [[monomethylarsonous acid co-treated with dimethylarsinous acid co-treated with Arsenic Trioxide] results in increased cleavage of CASP3 protein] (PMID 29774349)
- the compound analog inhibits the reaction [NCQ 344 results in increased activity of CASP3 protein] (PMID 10996300)
- the compound analog inhibits the reaction [NCQ 436 results in increased activity of CASP3 protein] (PMID 10996300)
- the compound analog inhibits the reaction [nilotinib results in increased cleavage of CASP3 protein] (PMID 26549707)
- the compound analog inhibits the reaction [Organometallic Compounds results in increased activity of CASP3 protein] (PMID 24781711)
- the compound analog inhibits the reaction [Paraquat results in increased activity of CASP3 protein] (PMID 22987761)
- the compound analog inhibits the reaction [[Quercetin co-treated with TNFSF10 protein] results in increased cleavage of CASP3 protein] (PMID 20096292)
- the compound analog inhibits the reaction [Quercetin results in increased cleavage of CASP3 protein] (PMID 14688022)
- the compound analog inhibits the reaction [[Quercetin results in increased susceptibility to TNFSF10 protein] promotes the reaction [TNFSF10 protein results in increased cleavage of CASP3 protein]] (PMID 21933852)
- the compound analog inhibits the reaction [[Resveratrol co-treated with TNFSF10 protein] results in increased cleavage of and results in increased activity of CASP3 protein] (PMID 18222423)
- the compound analog inhibits the reaction [[shogaol co-treated with TNFSF10 protein] results in increased cleavage of CASP3 protein] (PMID 25619640)
- the compound analog inhibits the reaction [[[Thimerosal results in increased abundance of Reactive Oxygen Species] which results in increased activity of CASP3 protein] which results in increased cleavage of PTK2 protein] (PMID 17888894)
- the compound analog inhibits the reaction [thymoquinone results in increased activity of CASP3 protein] (PMID 29981725)
- the compound analog inhibits the reaction [Zinc Oxide analog results in increased activity of CASP3 protein] (PMID 27544635)
- the compound inhibits the reaction [3-methyladenine promotes the reaction [dihydrocapsaicin results in increased activity of CASP3 protein]] (PMID 19139269)
- the compound inhibits the reaction [dihydrocapsaicin promotes the reaction [3-methyladenine results in increased activity of CASP3 protein]] (PMID 19139269)
- the compound inhibits the reaction [dihydrocapsaicin results in increased activity of CASP3 protein] (PMID 19139269)
- the compound inhibits the reaction [Fingolimod Hydrochloride results in increased cleavage of CASP3 protein] (PMID 25939952)
- the compound inhibits the reaction [Niclosamide results in increased cleavage of CASP3 protein] (PMID 21871175)
- the compound inhibits the reaction [Oligopeptides analog results in increased cleavage of CASP3 protein] (PMID 24875536)
- the compound inhibits the reaction [Pyrogallol results in increased activity of CASP3 protein] (PMID 19000662)
- the compound inhibits the reaction [[Resveratrol co-treated with Clofarabine] promotes the reaction [MCL1 mutant form results in increased activity of CASP3 protein]] (PMID 24924397)
- the compound inhibits the reaction [[Resveratrol co-treated with Clofarabine] results in increased activity of CASP3 protein] (PMID 24924397)
- the compound inhibits the reaction [Sevoflurane results in increased cleavage of CASP3 protein] (PMID 19433662)
- the compound analog inhibits the reaction [NCQ 344 results in increased activity of CASP7 protein] (PMID 10996300)
- the compound analog inhibits the reaction [NCQ 436 results in increased activity of CASP7 protein] (PMID 10996300)
- the compound analog inhibits the reaction [[prolinedithiocarbamate analog co-treated with cupric chloride] results in increased activity of CASP7 protein] (PMID 21035945)
- the compound inhibits the reaction [2-hydroxy-3',5,5'-trimethoxychalcone results in increased cleavage of CASP7 protein] (PMID 30408460)
- the compound inhibits the reaction [[Resveratrol co-treated with Clofarabine] promotes the reaction [MCL1 mutant form results in increased activity of CASP7 protein]] (PMID 24924397)
- the compound inhibits the reaction [[Resveratrol co-treated with Clofarabine] results in increased activity of CASP7 protein] (PMID 24924397)
- the compound analog inhibits the reaction [acetylbritannilatone analog results in increased activity of CASP8 protein] (PMID 27262408)
- the compound analog inhibits the reaction [[Cycloheximide co-treated with TNFSF10 protein] results in increased cleavage of and results in increased activity of CASP8 protein] (PMID 18222423)
- the compound analog inhibits the reaction [[Fluorouracil co-treated with olaparib] results in increased cleavage of CASP8 protein] (PMID 26544897)
- the compound analog inhibits the reaction [Lithocholic Acid results in increased cleavage of and results in increased activity of CASP8 protein] (PMID 19054763)
- the compound analog inhibits the reaction [[Resveratrol co-treated with TNFSF10 protein] results in increased cleavage of and results in increased activity of CASP8 protein] (PMID 18222423)
- the compound analog inhibits the reaction [[Vorinostat co-treated with TNFSF10 protein] affects the localization of CASP8 protein] (PMID 19643600)
- the compound analog inhibits the reaction [[Vorinostat co-treated with TNFSF10 protein] results in increased activity of CASP8 protein] (PMID 19643600)
- the compound analog inhibits the reaction [Zinc Oxide analog results in increased activity of CASP8 protein] (PMID 27544635)
- [TNF protein co-treated with BV6 peptide co-treated with the compound] results in decreased expression of CASP8 protein (PMID 29496522)
- the compound analog inhibits the reaction [acetylbritannilatone analog results in increased activity of CASP9 protein] (PMID 27262408)
- the compound analog inhibits the reaction [Acrolein results in increased cleavage of CASP9 protein] (PMID 29964147)
- the compound analog inhibits the reaction [[gambogic acid co-treated with Bortezomib] results in increased activity of CASP9 protein] (PMID 24291039)
- the compound analog inhibits the reaction [Lithocholic Acid results in increased cleavage of and results in increased activity of CASP9 protein] (PMID 19054763)
- the compound analog inhibits the reaction [NCQ 344 results in increased activity of CASP9 protein] (PMID 10996300)
- the compound analog inhibits the reaction [NCQ 436 results in increased activity of CASP9 protein] (PMID 10996300)
- the compound analog inhibits the reaction [[Quercetin co-treated with TNFSF10 protein] results in increased cleavage of CASP9 protein] (PMID 20096292)
- the compound analog inhibits the reaction [Zinc Oxide analog results in increased activity of CASP9 protein] (PMID 27544635)
- the compound analog inhibits the reaction [[Vorinostat co-treated with TNFSF10 protein] affects the localization of CFLAR protein] (PMID 19643600)
- the compound analog inhibits the reaction [[Vorinostat co-treated with TNFSF10 protein] results in decreased expression of CFLAR protein] (PMID 19643600)
- the compound analog inhibits the reaction [Zinc Oxide analog results in increased expression of FAS protein] (PMID 27544635)
- the compound analog inhibits the reaction [tetrachlorobenzoquinone results in increased cleavage of GSDMD protein] (PMID 30378427)
- the compound analog inhibits the reaction [[Fluorouracil co-treated with olaparib] results in increased phosphorylation of H2AX protein] (PMID 26544897)
- the compound analog inhibits the reaction [[TNF protein co-treated with trovafloxacin] results in increased expression of H2AX protein modified form] (PMID 25748550)
- the compound analog inhibits the reaction [trovafloxacin results in increased expression of H2AX protein modified form] (PMID 25748550)
- TP53 gene mutant form affects the reaction [the compound analog inhibits the reaction [[Fluorouracil co-treated with olaparib] results in increased phosphorylation of H2AX protein]] (PMID 26544897)
- [the compound analog co-treated with 3-methyladenine] inhibits the reaction [Tretinoin affects the localization of ITGAM protein] (PMID 29743969)
- [the compound analog co-treated with Chloroquine] inhibits the reaction [Tretinoin affects the localization of ITGAM protein] (PMID 29743969)
- the compound analog promotes the reaction [cryptotanshinone results in increased expression of MAP1LC3B protein] (PMID 28600121)
- [TNF protein co-treated with BV6 peptide co-treated with the compound] results in increased expression of MLKL protein modified form (PMID 29496522)
- the compound analog inhibits the reaction [acetylbritannilatone analog results in increased cleavage of PARP1 protein] (PMID 27262408)
- the compound analog inhibits the reaction [Acrolein results in increased cleavage of PARP1 protein] (PMID 29964147)
- the compound analog inhibits the reaction [[Arsenic Trioxide co-treated with Ethacrynic Acid] results in increased cleavage of PARP1 protein] (PMID 23082001)
- the compound analog inhibits the reaction [Arsenic Trioxide results in increased cleavage of PARP1 protein] (PMID 29774349)
- the compound analog inhibits the reaction [Bortezomib promotes the reaction [gambogic acid results in increased cleavage of PARP1 protein]] (PMID 24291039)
- the compound analog inhibits the reaction [[Cisplatin co-treated with chrysin] results in increased cleavage of PARP1 protein] (PMID 25770930)
- the compound analog inhibits the reaction [diallyl disulfide promotes the reaction [TNFSF10 protein results in increased cleavage of PARP1 protein]] (PMID 30677442)
- the compound analog inhibits the reaction [dihydromyricetin results in increased cleavage of PARP1 protein] (PMID 27539140)
- the compound analog inhibits the reaction [gambogic acid promotes the reaction [Bortezomib results in increased cleavage of PARP1 protein]] (PMID 24291039)
- the compound analog inhibits the reaction [jaceosidin results in increased cleavage of PARP1 protein] (PMID 27729209)
- the compound analog inhibits the reaction [[monomethylarsonous acid co-treated with dimethylarsinous acid co-treated with Arsenic Trioxide] results in increased cleavage of PARP1 protein] (PMID 29774349)
- the compound analog inhibits the reaction [nilotinib results in increased cleavage of PARP1 protein] (PMID 26549707)
- the compound analog inhibits the reaction [N-methylisoindigotin results in increased cleavage of PARP1 protein] (PMID 26887594)
- the compound analog inhibits the reaction [Quercetin promotes the reaction [TNFSF10 protein results in increased cleavage of PARP1 protein]] (PMID 20096292)
- the compound analog inhibits the reaction [Quercetin results in increased cleavage of PARP1 protein] (PMID 14688022)
- the compound analog inhibits the reaction [shogaol promotes the reaction [TNFSF10 protein results in increased cleavage of PARP1 protein]] (PMID 25619640)
- the compound analog inhibits the reaction [Silybin results in increased cleavage of PARP1 protein] (PMID 24440808)
- the compound analog inhibits the reaction [sodium arsenite results in increased cleavage of PARP1 protein] (PMID 21642427)
- the compound analog inhibits the reaction [thymoquinone results in increased activity of PARP1 protein] (PMID 29981725)
- the compound inhibits the reaction [2-hydroxy-3',5,5'-trimethoxychalcone results in increased cleavage of PARP1 protein] (PMID 30408460)
- the compound inhibits the reaction [Fingolimod Hydrochloride results in increased cleavage of PARP1 protein] (PMID 25939952)
- the compound inhibits the reaction [Gemcitabine results in increased cleavage of PARP1 protein] (PMID 17146438)
- the compound inhibits the reaction [multi-kinase inhibitor 108600 results in increased cleavage of PARP1 protein] (PMID 34344863)
- the compound inhibits the reaction [Oligopeptides analog results in increased cleavage of PARP1 protein] (PMID 24875536)
- the compound inhibits the reaction [[S100A11 mutant form results in increased susceptibility to Cisplatin] which results in increased cleavage of PARP1 protein] (PMID 25940438)
- the compound inhibits the reaction [[S100A11 mutant form results in increased susceptibility to Fluorouracil] which results in increased cleavage of PARP1 protein] (PMID 25940438)
- the compound inhibits the reaction [[Verapamil co-treated with gambogic acid] results in increased cleavage of PARP1 protein] (PMID 24373880)
- the compound analog inhibits the reaction [Paraquat results in decreased expression of PIK3R3 protein] (PMID 24130211)
- the compound analog inhibits the reaction [Hydrogen Peroxide results in increased cleavage of PTK2 protein] (PMID 17888894)
- the compound inhibits the reaction [Mannitol results in decreased phosphorylation of and results in increased degradation of PTK2 protein] (PMID 12011046)
- the compound analog inhibits the reaction [[Vorinostat co-treated with TNFSF10 protein] affects the localization of RIPK1 protein] (PMID 19643600)
- the compound analog promotes the reaction [TNF protein results in increased expression of RIPK1 protein] (PMID 23000518)
- [TNF protein co-treated with BV6 peptide co-treated with the compound] results in increased expression of RIPK1 protein modified form (PMID 29496522)
- [TNF protein co-treated with BV6 peptide co-treated with the compound] results in increased expression of RIPK2 protein modified form (PMID 29496522)
- the compound analog inhibits the reaction [parthenin analog results in decreased phosphorylation of RPS6KB1 protein] (PMID 25196075)
- the compound deficiency inhibits the reaction [Paraquat results in decreased expression of SCG3 protein] (PMID 22987761)
- the compound analog inhibits the reaction [CD 437 results in increased cleavage of SP1 protein] (PMID 9343396)
- TLN1 protein promotes the reaction [the compound analog results in increased susceptibility to Cisplatin] (PMID 21720550)
- the compound analog results in decreased susceptibility to [Genistein co-treated with TNFSF10 protein] (PMID 19497411)
- the compound analog inhibits the reaction [quinocetone promotes the reaction [VDAC2 protein binds to VDAC2 protein]] (PMID 29229420)

Effects on cell and tissue processes:
- the compound analog inhibits the reaction [bisnaphthalimidopropylspermidine results in increased apoptotic DNA fragmentation], in HL-60 Cells (PMID 29966682)

Compound: benzyloxycarbonyl-valyl-alanyl-aspartic acid (MeSH C517629)
